Automatic matches of the figure's words to Homo sapiens gene names (unchecked): SNAP25, AKT1S1, TERF1, KTN1, DBNL

Caption: ABP1 signaling pathway in leaf pavement cells. In leaf pavement cells, auxin in the apoplast is sensed by secreted ABP1, which binds to its PM-localized receptor, TMK, to activate two intertangled downstream pathways: ROP2-RIC4 and ROP6-RIC1. The former contributes to lobe outgrowth through the stabilization of cortical actin microfilaments, which suppresses PIN2 endocytosis; the latter, via KTN1, inhibits indentation outgrowth through the reorganization of cortical TMs, which suppresses the endocytosis of PIN1 and possibly other PINs as well. SPK1 may also contribute to the ROP6-RIC1 pathway as it does in the root. Dotted lines and question marks indicate potential signaling and signaling components, respectively.
Paper: Revisiting Apoplastic Auxin Signaling Mediated by AUXIN BINDING PROTEIN 1. Mingxiao Feng, et al. Mol Cells. 2015 Oct 31;38(10):829-835. PMC4625063, F1
Pathway figure: ABP1 signaling pathway in leaf pavement cells
